3-oxo-myristate (cpd24242) in ModelSEED biochemistry

formula C14H25O3, charge -1, mass 242.0; SMILES CCCCCCCCCCCC(=O)CC(=O)[O-]; InChIKey XLKOZYOVXNPWGT-UHFFFAOYSA-M

MetaCyc CPD-14242

Formed in:
- H2O + 3-Oxotetradecanoyl-CoA => CoA + H+ + 3-oxo-myristate (rxn22038, EC 3.1.2.-)
- H2O + 3-oxotetradecanoyl-acp <=> H+ + ACP + 3-oxo-myristate (rxn43089)
Consumed in:
- H+ + 3-oxo-myristate => CO2 + 2-tridecanone (rxn22039, EC 4.1.1.-)